Organism: Homo sapiens

Receptors in cell-cell communication lists:
1. BMPR1A (Bone morphogenetic protein receptor type-1A): listed by CellPhoneDB v5; Signaling by BMP; receptor-receptor

Ligand: BMPR1B+BMPR2